Class: enzyme

Members:
phosphatidylinositol 4-kinase alpha: PI4KA (phosphatidylinositol 4-kinase alpha)
phosphatidylinositol 4-kinase beta: PI4KB (phosphatidylinositol 4-kinase beta)

Target family: 1-phosphatidylinositol 4-kinase family